Regulon: Rv0135c regulon
Organism: Mycobacterium tuberculosis H37Rv
Source: CoryneRegNet 7
Regulator gene: transcriptional regulator

Activated targets (1):
- Rv0135c, transcriptional regulator: site GAACCGGTCGTAGA, experimental (Minch et al. 2015), PMID 25581030

Repressed targets (10):
- cyp138 (Rv0136), cytochrome P450 Cyp138: site GAACCGGTCGTAGA, experimental (Minch et al. 2015), PMID 25581030
- Rv0749A, hypothetical protein: site GCGTTGATGA, experimental (Minch et al. 2015), PMID 25581030
- Rv1919c, hypothetical protein: site CTCGGAGTTGATG, experimental (Minch et al. 2015), PMID 25581030
- Rv2204c, hypothetical protein: site TCCGGTCGTCGAAGA, experimental (Minch et al. 2015), PMID 25581030
- Rv2884, transcriptional regulator: site CTGCCGTTGCGGG, experimental (Minch et al. 2015), PMID 25581030
- Rv3312A, pilin: site GATCCGGTTCCGGGA, experimental (Minch et al. 2015), PMID 25581030
- Rv0520: site TGCTGCCGATGCTGACCTCGATG, experimental (Minch et al. 2015), PMID 25581030
- Rv1815, hypothetical protein: site GTGCCGATCCGGTCT, experimental (Minch et al. 2015), PMID 25581030
- mmpL9 (Rv2339), transmembrane transport protein MmpL9: site TTCCGAAGCCGTTGTT, experimental (Minch et al. 2015), PMID 25581030
- Rv3400, hydrolase: experimental (Minch et al. 2015), PMID 25581030
